Morpholine degradation pathway (EAWAG Biocatalysis/Biodegradation Database)

Morpholine is a common organic synthesis reactant used in many industries ranging from petroleum refining to nuclear power generation. It is also a common component of organic syntheses of many pharmaceuticals. Worldwide morpholine production is estimated at nearly 25,000 tons per year. While morpholine itself has shown little toxicity beyond slight mucous membrane irritation in rats (Harbison et al., 1989), when in the natural environment its secondary amine functionality leads inevitably to nitrosation to form N-nitrosomorpholine, a well-characterized carcinogen as described by Sielaff et al., 2001. The large-scale annual usage of morpholine and its potentially carcinogenic effects motivate investigation of the metabolic pathways involved in its biodegradation.
Morpholine degradation is completed primarily by the Mycobacterium genus. Morpholine monooxygenase is an important enzyme in this pathway (Sielaff et al., 2001). This enzyme catalyzes the biotransformation of morpholine to 2-(2-aminoethoxy) acetic acid and contains a cytochrome P450 catalytic subunit (Shaikh et al., 2009). Many different species of Mycobacterium have been shown to degrade morpholine via a shared group of degradation reactions for cyclic amines. The characterization of these reactions has been assayed by direct means but with little information about the enzymes involved in the reactions (Combourieu et al., 1998).
Organisms known to start this pathway: Mycobacterium aurum M01.

Reactions in order from the starting compound:
1. N-Methylmorpholine (CN1CCOCC1) + H2O + FAD => Formaldehyde (C=O) + Morpholine (C1COCCN1) + FADH2; catalysed by trimethylamine dehydrogenase (EC 1.5.8.2); rule bt0063: tertiary Amine to secondary Amine + Aldehyde or Ketone; reference: Meister G, Wechsler M. Biodegradation (1998) 9(2): 91-102.
2. Morpholine (C1COCCN1) + O2 + reduced flavoprotein => 2-(2-Aminoethoxy)acetaldehyde (NCCOCC=O) + H2O + oxidized flavoprotein; catalysed by unspecific monooxygenase (EC 1.14.14.1); via [2-Hydroxymorpholine]; rule bt0063: secondary Amine to Amine + Aldehyde or Ketone; reference: Combourieu B, Poupin P, Besse P, Sancelme M, Veschambre H, Truffaut N, Delort AM. Biodegradation (1998) 9(6): 433-42.
3. 2-(2-Aminoethoxy)acetaldehyde (NCCOCC=O) + H2O => 2-(2-Aminoethoxy)acetate (NCCOCC([O-])=O) + 3H+ + 2e-; catalysed by 2-(2-aminoethoxy)acetaldehyde dehydrogenase (EC 1.2.-.-); rule bt0003: Aldehyde to Carboxylate; reference: Combourieu B, Poupin P, Besse P, Sancelme M, Veschambre H, Truffaut N, Delort AM. Biodegradation (1998) 9(6): 433-42.
4. 2-(2-Aminoethoxy)acetate (NCCOCC([O-])=O) + 2OH- => Diglycolate ([O-]C(=O)COCC([O-])=O) + NH4+ + 2H+ + 2e-; catalysed by no enzyme named; rule bt0063: primary Amine to Aldehyde or Ketone; rule bt0003: Aldehyde to Carboxylate; reference: Combourieu B, Poupin P, Besse P, Sancelme M, Veschambre H, Truffaut N, Delort AM. Biodegradation (1998) 9(6): 433-42.
5. Diglycolate ([O-]C(=O)COCC([O-])=O) + O2 + 2H+ + 2e- => Glycolate + Glyoxylate ([O-]C(=O)C=O) + H2O; catalysed by unspecific monooxygenase (EC 1.14.14.1); rule bt0023: dialiphatic Ether to Alcohol + Aldehyde; reference: Combourieu B, Poupin P, Besse P, Sancelme M, Veschambre H, Truffaut N, Delort AM. Biodegradation (1998) 9(6): 433-42.
Shares reactions with the pathways: N-Methylmorpholine-N-oxide.

Text map:
                                                        from the
                 Morpholine <----------------- N-Methylmorpholine-N-oxide
            Mycobacterium aurum M01                      Pathway
                 and others
                     |
                     | cytochrome p450
                     | monooxygenase
                     |
                     v
            [2-Hydroxymorpholine]
                     |
                     |
                     |
                     v
       2-(2-Aminoethoxy)acetaldehyde
                     |
                     |
                     | 2-(2-aminoethoxy)acetaldehyde
                     | aldehyde dehydrogenase
                     |
                     v
         2-(2-Aminoethoxy)acetate
                     |
                     |
                     v A
                     |
                     |
                     v
	        Diglycolate
                     |
                     |
                     | diglycolate
                     | dehydrogenase
                     |
                     v
	  Glycolate  +  Glyoxylate
              |              |
              |              |
              |              |
              |              |
              v              v
        Intermediary   Intermediary
         Metabolism     Metabolism
           (KEGG)         (KEGG)